Automatic matches of the figure's words to Homo sapiens gene names (unchecked): EGFR, MTOR, EPS8, STAT3

Caption: Negative regulation between FoxO3a and EPS8 in EGF/PI3K/Akt pathway. EGF and its receptor conduct signal into the cell and EPS8 active PI3K/Akt pathway to phosphorylate FoxO3a. The phosphorylated FoxO3a translocate from the nucleus into the cytoplasm of the cell and loses its regulation of apoptosis, differentiation and DNA repair. In the nucleus, FoxO3a combines with the core promoter region of EPS8 and directly inhibits EPS8 expression, which forms a new negative loop of EGFR signaling pathway.
Paper: FoxO3a inhibiting expression of EPS8 to prevent progression of NSCLC: A new negative loop of EGFR signaling. Qiang Wen, et al. EBioMedicine. 2019 Feb;40:198-209. PMC6413682, Fig. 8
Pathway figure: Negative regulation between FoxO3a and EPS8 in EGF/PI3K/Akt pathway
